Organism: Homo sapiens

Regulation collected from pathway and interaction resources:
1. CCP110 (Centriolar coiled-coil protein of 110 kDa) activates [this gene product] [HINT, SIGNOR; PMID 16760425, 18694559]
2. PCM1 (Pericentriolar material 1 protein) activates [this gene product] [SIGNOR; PMID 12403812]
3. PPM1A (Protein phosphatase 1A) acts on [this gene product] [DEPOD; PMID 22820751]
4. PPM1B (Protein phosphatase 1B) acts on [this gene product] [DEPOD; PMID 22820751]
5. PRKACA (cAMP-dependent protein kinase catalytic subunit alpha) acts on [this gene product] [HPRD, HPRD-phos, PhosphoPoint, PhosphoSite, iPTMnet, phosphoELM; PMID 11279195]
6. Signalling regulators without a cited paper, each acts on [this gene product]: CSNK2A1 [PhosphoSite]; PRKX, PRKY [HPRD, phosphoELM]
7. Dephosphorylation at Thr138 by PPM1A [DEPOD]; PPM1B [DEPOD]
8. Phosphorylation at Thr138 by CSNK2A1 [PhosphoSite]
9. Phosphorylation at Ser170 by PRKACA [HPRD, KEA, PhosphoSite, phosphoELM; PMID 11279195]; PRKX [HPRD, phosphoELM]; PRKY [HPRD, phosphoELM]
10. Binding partners, no direction known: POC5 [HINT, HuRI, IntAct; PMID 33961781, 25416956, 29892012, 31515488, 32296183]; SGSM1 [HINT, HuRI, IntAct; PMID 33961781, 25416956, 31515488, 32296183]

Intercellular roles and location: intracellular

Target: CETN1
Identifier: Q12798
Protein name: Centrin-1